An enzyme

Reaction:
(1) ATP + uridine = ADP + UMP
(2) ATP + cytidine = ADP + CMP

Reactions in KEGG:
ATP + Uridine <=> ADP + UMP (R00964)
ATP + Cytidine <=> ADP + CMP (R00513)
GTP + Cytidine <=> GDP + CMP (R00517)
GTP + Uridine <=> GDP + UMP (R00968)
5-Fluorouridine + ATP <=> 5-Fluorouridine monophosphate + ADP (R08232)

Substrates:
ATP; uridine; cytidine

Products:
ADP; UMP; CMP

Pathways:
Pyrimidine metabolism (map00240)
Drug metabolism - other enzymes (map00983)
Metabolic pathways (map01100)

This enzyme is uridine/cytidine kinase.
EC 2.7.1.48
Class: Transferases > Transferring phosphorus-containing groups > Phosphotransferases with an alcohol group as acceptor
Systematic name: ATP:uridine/cytidine 5'-phosphotransferase
Also called: UCK (gene name); URK1 (gene name); pyrimidine ribonucleoside kinase; uridine-cytidine kinase; uridine kinase (phosphorylating); uridine phosphokinase; ATP:uridine 5'-phosphotransferase; uridine kinase

Comment:
The enzyme, found in prokaryotes and eukaryotes, phosphorylates both uridine and cytidine to their monophosphate forms. The enzyme from Escherichia coli prefers GTP to ATP. The human enzyme also catalyses the phosphorylation of several cytotoxic ribonucleoside analogs. cf. EC 2.7.1.213, cytidine kinase.

Orthologs:
uridine kinase (udk, UCK, K00876): human UCKL1, UCK2, UCK1; budding yeast DAS2, URK1; Arabidopsis AT1G26190, UKL3, AT1G73980, UKL2, UKL5, UKL4, UK/UPRT1; E. coli udk

History:
EC 2.7.1.48 created 1965, modified 2020

References:
Skold O. Uridine kinase from Erlich ascites tumor: purification and properties. J Biol Chem 235:3273-3279 (1960)
Orengo A. Regulation of enzymic activity by metabolites. I. Uridine-cytidine kinase of Novikoff ascites rat tumor. J Biol Chem 244:2204-9 (1969) PMID:5782006
Valentin-Hansen P. Uridine-cytidine kinase from Escherichia coli. Methods Enzymol 51:308-14 (1978) PMID:211379
Kern L. The URK1 gene of Saccharomyces cerevisiae encoding uridine kinase. Nucleic Acids Res 18:5279 (1990) PMID:2169608
Van Rompay AR et al. Phosphorylation of uridine and cytidine nucleoside analogs by two human uridine-cytidine kinases. Mol Pharmacol 59:1181-6 (2001) PMID:11306702
Ohler L et al. Pyrimidine Salvage: Physiological Functions and Interaction with Chloroplast Biogenesis. Plant Physiol 180:1816-1828 (2019) PMID:31101721
